MUC2: innate immunity interactions
Curated in InnateDB. Organism: Homo sapiens.

MUC2 interacts with CD33 (physical association). solid phase assay, monocyte, histiocytic lymphoma cell, PMID 18690650